Reactions with no subsystem in Corynebacterium striatum (part 1 of 6)
Subsystem of iCstrKCNa01FB23 (BioModels MODEL2304270005), a genome-scale metabolic model of Corynebacterium striatum. It holds 890 reactions and 406 genes.

- 2-Dehydro-D-gluconate [extracellular space] <-> 2-Dehydro-D-gluconate [periplasm]. Ketogluconate transport via diffusion  extracellular to periplasm, no gene assigned.
- H+ [periplasm] + 2-Dehydro-D-gluconate [periplasm] -> H+ [cytosol] + 2-Dehydro-D-gluconate [cytosol]. 2DHGLCNkt tpp, no gene assigned.
- H+ + NADH + 2-Dehydro-D-gluconate -> D-Gluconate + NAD+ in the cytosol. 2-dehydro-D-gluconate reductase (NADH), encoded by WP_086890889.
- D-Gluconate [extracellular space] + H+ [extracellular space] <-> D-Gluconate [cytosol] + H+ [cytosol]. D-gluconate transport via proton symport, reversible, encoded by WP_086892471.
- D-Gluconate [periplasm] + H+ [periplasm] <-> D-Gluconate [cytosol] + H+ [cytosol]. D-gluconate transport via proton symport, reversible (periplasm), encoded by WP_086892471.
- 2-Methyl-4-amino-5-hydroxymethylpyrimidine diphosphate + H2O -> 4-Amino-2-methyl-5-phosphomethylpyrimidine + 2 H+ + Phosphate in the cytosol. 2-Methyl-4-amino-5-hydroxymethylpyrimidine diphosphatase, encoded by WP_086890479 or WP_086892444.
- 3,4-Dihydroxybenzoate [extracellular space] <-> 3,4-Dihydroxybenzoate [periplasm]. 3,4DHBZt2, no gene assigned.
- H+ [periplasm] + 3,4-Dihydroxybenzoate [periplasm] <-> H+ [cytosol] + 3,4-Dihydroxybenzoate [cytosol]. 3,4DHBZ1t LPAREN pp RPAREN, no gene assigned.
- 3 Hydroxyphenylacetic acid C8H8O3 [extracellular space] <-> 3 Hydroxyphenylacetic acid C8H8O3 [periplasm]. 3 hydroxyphenylacetic acid transport via diffusion extracellular to periplasm, no gene assigned.
- H+ [periplasm] + 3 Hydroxyphenylacetic acid C8H8O3 [periplasm] -> H+ [cytosol] + 3 Hydroxyphenylacetic acid C8H8O3 [cytosol]. HPA permease, encoded by WP_086890853.
- 3-Methylbutanoic acid [extracellular space] <-> 3-Methylbutanoic acid [periplasm]. 3-methylbutanoic acid transport via diffusion (extracellular to periplasm), no gene assigned.
- H+ [periplasm] + 3-Methylbutanoic acid [periplasm] -> H+ [cytosol] + 3-Methylbutanoic acid [cytosol]. H+/Isovalerate symport (periplasm), encoded by WP_086891780.
- Succinyl-CoA + 3-Methylbutanoic acid <-> Succinate + Isovaleryl-CoA in the cytosol. 3-oxoacid CoA-transferase (Succinyl-CoA: 3-methylbutanoate), no gene assigned.
- 4-Methyl-2-oxopentanoate + CoA + Ferredoxin (oxidized form 4:2) + H+ <-> CO2 + Isovaleryl-CoA + Ferredoxin (reduced form 4:2) in the cytosol. 4-methyl-2-oxopentaoate dehydrogenase (ferredoxin), no gene assigned.
- 2 H2 + NADP+ + Ferredoxin (oxidized form 4:2) <-> H+ + NADPH + Ferredoxin (reduced form 4:2) in the cytosol. Ferredoxin NADPH linked hydrogenase, no gene assigned.
- CoA + Phenylpyruvate + Ferredoxin (oxidized form 4:2) + H+ <-> CO2 + Phenylacetyl-CoA + Ferredoxin (reduced form 4:2) in the cytosol. Indolepyruvate ferredoxin oxidoreductase (phenylpyvurate), no gene assigned.
- CoA + Indolepyruvate + Ferredoxin (oxidized form 4:2) + H+ <-> CO2 + Ferredoxin (reduced form 4:2) + S-2-(indol-3-yl)acetyl-CoA in the cytosol. Indolepyruvate ferredoxin oxidoreductase, no gene assigned.
- 2-C-methyl-D-erythritol 2,4-cyclodiphosphate + Ferredoxin (reduced form 4:2) -> 1-hydroxy-2-methyl-2-(E)-butenyl 4-diphosphate + H2O + Ferredoxin (oxidized form 4:2) in the cytosol. 2C-methyl-D-erythritol 2,4 cyclodiphosphate dehydratase, encoded by WP_046645290.
- 2 H+ + 5,10-Methylenetetrahydrofolate + 2 NADH + Ferredoxin (oxidized form 4:2) <-> 5-Methyltetrahydrofolate + 2 NAD+ + Ferredoxin (reduced form 4:2) in the cytosol. 5,10-methylenetetrahydrofolate reductase (Ferredoxin) Electron bifurcating, no gene assigned.
- FADH2 + 2 NAD+ + Ferredoxin (reduced form 4:2) <-> FAD + 2 NADH + Ferredoxin (oxidized form 4:2) + 2 H+ in the cytosol. NAD:FAD oxidoreductase, encoded by WP_086891542 or (WP_086891542 and WP_086891543).
- 2-Oxoglutarate + CoA + Ferredoxin (oxidized form 4:2) + H+ -> CO2 + Succinyl-CoA + Ferredoxin (reduced form 4:2) in the cytosol. Ferredoxin oxidoreductase, no gene assigned.
- 16 ATP + 16 H2O + 4 Ferredoxin (reduced form 4:2) + Nitrogen -> 16 ADP + 14 H+ + H2 + 2 Ammonium + 16 Phosphate + 4 Ferredoxin (oxidized form 4:2) in the cytosol. Nitrogenase, encoded by WP_086892414.
- (S)-3-Methyl-2-oxopentanoate + CoA + Ferredoxin (oxidized form 4:2) + H+ <-> CO2 + 2-Methylbutanoyl-CoA + Ferredoxin (reduced form 4:2) in the cytosol. 3-methyl-2-oxopentanoate dehydrogenase (ferredoxin), no gene assigned.
- O2 + 2 2-Methylbutanoyl-CoA -> 2 H2O + 2 Trans-2-Methylbut-2-enoyl-CoA in the cytosol. Acyl CoA dehydrogenase  2 methylbutnoyl CoA (EC 1.3.99.2), no gene assigned.
- 16 ATP + 16 H2O + 4 Ferredoxin (reduced form 4:2) + Nitrogen -> 16 ADP + 14 H+ + H2 + 2 Ammonium + 16 Phosphate + 4 Ferredoxin (oxidized form 4:2) in the cytosol. Nitrogenase, encoded by WP_086890468 or WP_086892414.
- 2 H+ [cytosol] + H2 [cytosol] + Menaquinone 8 [cytosol] -> Menaquinol 8 [cytosol] + 2 H+ [extracellular space]. Hydrogenase (menaquinone8: 2 protons), encoded by WP_086892040.
- 2 H+ [cytosol] + Menaquinol 8 [cytosol] + 0.5 O2 [cytosol] -> H2O [cytosol] + Menaquinone 8 [cytosol] + 2 H+ [extracellular space]. CYTBD2, encoded by WP_086892128.
- (S)-Dihydroorotate + Menaquinone 8 -> Menaquinol 8 + Orotate in the cytosol. Dihydroorotic acid (menaquinone-8), encoded by WP_086891408.
- 2 H+ [cytosol] + Menaquinol 8 [cytosol] + 0.5 O2 [cytosol] -> H2O [cytosol] + Menaquinone 8 [cytosol] + 2 H+ [periplasm]. Cytochrome oxidase bd (menaquinol-8: 2 protons) (periplasm), encoded by WP_016459101 and WP_157420824.
- FADH2 + Menaquinone 8 -> FAD + Menaquinol 8 in the cytosol. Menaquinone:FAD oxidoreductase, encoded by WP_086890624 or (WP_086890624 and WP_086891542) or (WP_086890624 and WP_086891542 and WP_086891543).
- 2 H+ [cytosol] + Menaquinol 8 [cytosol] + Nitrate [cytosol] -> H2O [cytosol] + Menaquinone 8 [cytosol] + Nitrite [cytosol] + 2 H+ [extracellular space]. Nitrate reductase (Menaquinol-8), encoded by WP_086891572 and WP_086891573 and WP_086891574 and WP_086891575.
- Formate [cytosol] + 3 H+ [cytosol] + Menaquinone 8 [cytosol] -> CO2 [cytosol] + Menaquinol 8 [cytosol] + 2 H+ [extracellular space]. Formate Dehydrogenase (menaquinone-8: 2 protons) (EC 1.2.2.1), encoded by WP_086891655 or (WP_086891654 and WP_086891655).
- Menaquinol 8 [cytosol] + 2 Nitric oxide [periplasm] -> Menaquinone 8 [cytosol] + H2O [periplasm] + Nitrous oxide [periplasm]. Nitric Oxide reductase (cytochrome b) periplasmic, encoded by WP_086891998.
- 2 H+ [cytosol] + Menaquinone 8 [cytosol] + Formate [periplasm] -> Menaquinol 8 [cytosol] + CO2 [periplasm] + H+ [periplasm]. Formate Dehydrogenase (menaquinone-8) (periplasm), encoded by WP_086891654 or WP_086891655 or (WP_086891654 and WP_086891655).
- 3 Menaquinol 8 [cytosol] + 2 H+ [periplasm] + Nitrite [periplasm] -> 3 Menaquinone 8 [cytosol] + 2 H2O [periplasm] + Ammonium [periplasm]. Nitrite Reductase (Menaquinole-8, periplasm), encoded by WP_086891653.
- 2 H+ [cytosol] + Menaquinone 8 [cytosol] + Formate [periplasm] -> CO2 [cytosol] + Menaquinol 8 [cytosol] + H+ [periplasm]. Formate Dehydrogenase (menaquinone-8) (periplasm) (EC 1.2.2.1), encoded by WP_086891655 or (WP_086891654 and WP_086891655).
- 0.000215957 10-Formyltetrahydrofolate + 0.497466 L-Alanine + 0.000215957 S-Adenosyl-L-methionine + 0.286451 L-Arginine + 0.233442 L-Asparagine + 0.233442 L-Aspartate + 52.4155 ATP + 0.00504062 Calcium + 0.00504062 Chloride + 0.000557809 CoA + 9.68419e-05 Co2+ + 0.129292 CTP + 0.000686609 Cu2+ + 0.0886878 L-Cysteine + 0.0253397 DATP + 0.0261638 DCTP + 0.0261638 DGTP + 0.0253397 DTTP + 0.000215957 FAD + 0.00650293 Fe2+ + 0.00756142 Fe3+ + 0.254849 L-Glutamine + 0.254849 L-Glutamate + 0.59329 Glycine + 0.208303 GTP + 47.0666 H2O + 0.0917461 L-Histidine + 0.281354 L-Isoleucine + 0.189029 Potassium + 0.436303 L-Leucine + 0.332324 L-Lysine + 0.148832 L-Methionine + 0.00840103 Magnesium + 0.000215957 5,10-Methylenetetrahydrofolate + 0.000669178 Mn2+ + 9.68419e-05 Menaquinol 8 + 0.00177318 NAD+ + 0.000432883 NADP+ + 0.179414 L-Phenylalanine + 0.214074 L-Proline + 0.000215957 Pyridoxal 5'-phosphate + 0.000215957 Riboflavin + 0.208977 L-Serine + 0.004201 Sulfate + 0.000215957 5,6,7,8-Tetrahydrofolate + 0.000215957 Thiamine diphosphate + 0.245675 L-Threonine + 0.0550478 L-Tryptophan + 0.133541 L-Tyrosine + 0.0968419 Undecaprenyl-diphospho-N-acetylmuramoyl-(N-acetylglucosamine)-L-ala-D-glu-meso-2,6-diaminopimeloyl-D-ala-D-ala + 0.139553 UTP + 0.409798 L-Valine + 0.000330231 Zinc -> 52.2462 ADP + 52.2462 H+ + 52.242 Phosphate + 0.749462 Diphosphate in the cytosol. Growth, no gene assigned.
- 3 H+ [cytosol] + Menaquinone 8 [cytosol] + Formate [periplasm] -> Menaquinol 8 [cytosol] + CO2 [periplasm] + 2 H+ [periplasm]. Formate Dehydrogenase (menaquinone-8) (periplasm) 2 protons (EC 1.2.2.1), encoded by WP_086891655.
- Menaquinone 8 [cytosol] + Succinate [cytosol] + 2 H+ [periplasm] -> Fumarate [cytosol] + 2 H+ [cytosol] + Menaquinol 8 [cytosol]. Fumarate reductase / succinate dehydrogenase (irreversible) (periplasmic, membrane potential dissipating), encoded by WP_005531175 and WP_086892185 and WP_086892186.
- Fumarate [extracellular space] + H+ [extracellular space] <-> Fumarate [cytosol] + H+ [cytosol]. Fumarate reversible transport via symport, encoded by WP_086890488 or WP_086891550.
- Succinate [cytosol] + Fumarate [extracellular space] <-> Fumarate [cytosol] + Succinate [extracellular space]. Succinate:fumarate antiporter, encoded by WP_086891357.
- Succinate [cytosol] + Fumarate [periplasm] <-> Fumarate [cytosol] + Succinate [periplasm]. Succinate:fumarate antiporter (periplasm), encoded by WP_086891357 or WP_086891400.
- 2 H+ [periplasm] + Succinate [periplasm] -> 2 H+ [cytosol] + Succinate [cytosol]. Succinate transport via proton symport (2 H) (periplasm), encoded by WP_086890488.
- Propanoyl-CoA + Succinate -> Propionate (n-C3:0) + Succinyl-CoA in the cytosol. Propanoyl-CoA: succinate CoA-transferase (EC 2.8.3.1), encoded by WP_086890773.
- H+ [extracellular space] + Succinate [extracellular space] <-> H+ [cytosol] + Succinate [cytosol]. Succinate transport via proton symport, encoded by WP_086890488 or WP_086891550.
- Succinate [cytosol] + H+ [periplasm] -> H+ [cytosol] + Succinate [periplasm]. Succinate transport out via proton antiport (periplasm), no gene assigned.
- 3 H+ [periplasm] + Succinate [periplasm] -> 3 H+ [cytosol] + Succinate [cytosol]. Succintate transport via proton symport (3 H) (periplasm), encoded by WP_086891357 or WP_086891400.
- 2 H+ [extracellular space] + Succinate [extracellular space] -> 2 H+ [cytosol] + Succinate [cytosol]. Succinate transport via proton symport (2 H), encoded by WP_086890488.
- 3 H+ [extracellular space] + Succinate [extracellular space] -> 3 H+ [cytosol] + Succinate [cytosol]. Succintate transport via proton symport (3 H), encoded by WP_086891357.
- L-Lactate + Menaquinone 8 -> Menaquinol 8 + Pyruvate in the cytosol. L-Lactate dehydrogenase (menaquinone) (EC 1.1.2.3), encoded by WP_086891587 and WP_086891588 and WP_086891589.
- L-Aspartate 4-semialdehyde + Pyruvate -> 2,3-Dihydrodipicolinate + H+ + 2 H2O in the cytosol. Dihydrodipicolinate synthase, encoded by WP_086891190.
- 2,3-Dihydrodipicolinate + H+ + NADPH -> NADP+ + 2,3,4,5-Tetrahydrodipicolinate in the cytosol. Dihydrodipicolinate reductase (NADPH) (EC 1.3.1.26), encoded by WP_086891188.
- H+ + Pyruvate + Lipoamide -> CO2 + S-Acetyldihydrolipoamide in the cytosol. Pyruvate dehydrogenase (lipoamide) (EC 1.2.4.1), encoded by WP_086892188.
- CoA + S-Acetyldihydrolipoamide <-> Acetyl-CoA + Dihydrolipoamide in the cytosol. Pyruvate dehydrogenase (dihydrolipoamide) reversible (EC 2.3.1.12), no gene assigned.
- Acetyl-CoA + Decanoyl CoA <-> 3-Oxododecanoyl-CoA + CoA in the cytosol. Acetyl CoA C acyltransferase  decanoyl CoA (EC 2.3.1.16), no gene assigned.
- 3-Oxooctadecanoyl-CoA + CoA <-> Acetyl-CoA + Palmitoyl-CoA (n-C16:0CoA) in the cytosol. Acetyl-CoA acyltransferase (hexadecanoyl-CoA), (r), encoded by WP_086890755.
- Acetyl-CoA + 2 H+ + 2 NADH -> CoA + Ethanol + 2 NAD+ in the cytosol. Acetaldehyde dehydrogenase, no gene assigned.
- Ethanol + NADP+ <-> Acetaldehyde + H+ + NADPH in the cytosol. Alcohol dehydrogenase (ethanol, NADP) (EC 1.1.1.1, 1.1.1.184, 1.1.1.2), encoded by WP_086891518 or WP_086892029.
- Acetaldehyde [extracellular space] <-> Acetaldehyde [cytosol]. Acetaldehyde reversible transport, spontaneous (no gene).
- Acetyl-CoA + 8 H+ + 3 Malonyl-CoA + 6 NADPH -> 3 CO2 + 4 CoA + 2 H2O + 6 NADP+ + Octanoate (n-C8:0) in the cytosol. Fatty acid synthase  n C80   lumped reaction (EC 2.3.1.85), encoded by WP_086890757 or WP_086890814.
- Acyl carrier protein + ATP + Octanoate (n-C8:0) -> AMP + Octanoyl-ACP (n-C8:0ACP) + Diphosphate in the cytosol. Acyl-[acyl-carrier-protein] synthetase  (n-C8:0) (EC 6.2.1.), no gene assigned.
- H+ + Octanoyl-ACP (n-C8:0ACP) -> Acyl carrier protein + Octanoate (protein bound) in the cytosol. Lipoyl(octanoyl) transferase, encoded by WP_086891027.
- [4Fe-4S] iron-sulfur cluster + 2 S-Adenosyl-L-methionine + 2 H+ + NAD+ + Octanoate (protein bound) -> [2Fe-2S] iron-sulfur cluster + 2 5'-Deoxyadenosine + 2 Fe2+ + Lipoate (protein bound) + 2 L-Methionine + NADH in the cytosol. Lipoate synthase, encoded by WP_086891026.
- [2Fe-2S] iron-sulfur cluster + S-Adenosyl-L-methionine + Dethiobiotin -> [2Fe-1S] desulfurated iron-sulfur cluster + Biotin + 5'-Deoxyadenosine + H+ + L-Methionine in the cytosol. Biotin synthase, no gene assigned.
- [2Fe-1S] desulfurated iron-sulfur cluster + IscS with bound sulfur + IscU scaffold protein -> 2 H+ + IscS sulfur acceptor protein + IscU with bound [2Fe-2S] cluster in the cytosol. ISC [2Fe-2S] regeneration, encoded by WP_086891426 or WP_086891541.
- L-Cysteine + IscS sulfur acceptor protein -> L-Alanine + IscS with bound sulfur in the cytosol. ISC Cysteine desulfuration, encoded by WP_086891541.
- L-Alanine [extracellular space] + H+ [extracellular space] <-> L-Alanine [cytosol] + H+ [cytosol]. L alanine reversible transport via proton symport, encoded by WP_086890785 or WP_086890826 or WP_086891119.
- FADH2 + 2 Fe2+ + 2 IscS with bound sulfur + IscU with bound [2Fe-2S] cluster -> FAD + H+ + 2 IscS sulfur acceptor protein + IscU with two bound [2Fe-2S] clusters in the cytosol. ISC [2Fe-2S] Synthesis II, encoded by WP_086891426 or WP_086891541.
- FADH2 + IscU with two bound [2Fe-2S] clusters -> FAD + IscU with bound [4Fe-4S] cluster + 2 H+ in the cytosol. ISC [4Fe-4S] Reduction, encoded by WP_086891426 or WP_086891541.
- IscU with bound [4Fe-4S] cluster -> [4Fe-4S] iron-sulfur cluster + IscU scaffold protein in the cytosol. ISC [4Fe-4S] Transfer, encoded by WP_086891541 or (WP_086891034 and WP_086891426).
- IscS with bound sulfur + MoaD Protein with bound AMP + NADH -> AMP + IscS sulfur acceptor protein + MoaD Protein with thiocarboxylate + NAD+ + H+ in the cytosol. MoaD sulfuration (nadh, assumed), encoded by WP_086891541.
- Cyclic pyranopterin monophosphate + Cu2+ + 2 MoaD Protein with thiocarboxylate -> 3 H+ + 2 MoaD Protein with carboxylate + Molybdopterin in the cytosol. Molybdopterin synthase, encoded by WP_086890346 or WP_086890513.
- ATP + H+ + MoaD Protein with carboxylate -> MoaD Protein with bound AMP + Diphosphate in the cytosol. Molybdopterin synthase sulfurylase, no gene assigned.
- ATP + H+ + Molybdopterin -> Adenylated molybdopterin + Diphosphate in the cytosol. Molybdopterin adenylyltransferase (EC 2.7.7.75), encoded by WP_086890345.
- 5 H+ + Molybdate + Adenylated molybdopterin -> AMP + Cu2+ + H2O + Molybdenum cofactor in the cytosol. Molybdenum cofactor synthase, encoded by WP_086890344 or WP_086891567 or WP_086891746.
- ATP [cytosol] + Cu2+ [cytosol] + H2O [cytosol] -> ADP [cytosol] + H+ [cytosol] + Phosphate [cytosol] + Cu2+ [periplasm]. Copper (Cu+2) ABC transporter (periplasm) (EC 3.6.3.4), encoded by WP_086890510.
- Cu2+ [periplasm] -> Cu2+ [cytosol]. Copper transport in via permease (no H+), encoded by WP_086891648.
- ATP [cytosol] + Cu2+ [cytosol] + H2O [cytosol] -> ADP [cytosol] + H+ [cytosol] + Phosphate [cytosol] + Cu2+ [extracellular space]. Copper export via ATPase (EC 3.6.3.4), encoded by WP_086890427 or WP_086890558.
- ATP [cytosol] + H2O [cytosol] + Cu2+ [extracellular space] -> ADP [cytosol] + Cu2+ [cytosol] + H+ [cytosol] + Phosphate [cytosol]. Copper transport via ABC system (EC 3.6.3.4), encoded by WP_086890558.
- ATP [cytosol] + H2O [cytosol] + Cu2+ [periplasm] -> ADP [cytosol] + Cu2+ [cytosol] + H+ [cytosol] + Phosphate [cytosol]. Copper transport via ABC system (periplasm) (EC 3.6.3.4), encoded by WP_086890403 and WP_086892494.
- CTP + Molybdenum cofactor -> Molybdopterin cytosine dinucleotide + Diphosphate in the cytosol. Molybdopterin cytidine dinucleotide synthase, no gene assigned.
- 2 H+ + IscU with bound [2Fe-2S] cluster -> [2Fe-2S] iron-sulfur cluster + IscU scaffold protein in the cytosol. ISC [2Fe-2S] Transfer, encoded by WP_086891541 or (WP_086891034 and WP_086891426).
- [2Fe-1S] desulfurated iron-sulfur cluster + ATP + H2O + SufBCD scaffold complex + SufSE with bound sulfur -> ADP + H+ + Phosphate + SufBCD with bound [2Fe-2S] cluster + SufSE sulfur acceptor complex in the cytosol. SUF [2Fe-2S] regeneration, encoded by (WP_086891428 and WP_086891429) or (WP_086891428 and WP_086891429 and WP_086891430).
- ATP + FADH2 + 2 Fe2+ + H2O + SufBCD with bound [2Fe-2S] cluster + 2 SufSE with bound sulfur -> ADP + FAD + 3 H+ + Phosphate + SufBCD with two bound [2Fe-2S] clusters + 2 SufSE sulfur acceptor complex in the cytosol. SUF [2Fe-2S] Synthesis II, encoded by (WP_086891428 and WP_086891429) or (WP_086891428 and WP_086891429 and WP_086891430).
- FADH2 + SufBCD with two bound [2Fe-2S] clusters -> FAD + SufBCD with bound [4Fe-4S] cluster + 2 H+ in the cytosol. SUF [4Fe-4S] Reduction, encoded by (WP_086891428 and WP_086891429) or (WP_086891428 and WP_086891429 and WP_086891430).
- SufBCD with bound [4Fe-4S] cluster -> [4Fe-4S] iron-sulfur cluster + SufBCD scaffold complex + H+ in the cytosol. SUF [4Fe-4S] Transfer, encoded by WP_086891428 and WP_086891429 and WP_086891430.
- L-Cysteine + SufSE sulfur acceptor complex -> L-Alanine + SufSE with bound sulfur in the cytosol. SUF Cysteine desulfuration, no gene assigned.
- SufBCD with bound [2Fe-2S] cluster -> [2Fe-2S] iron-sulfur cluster + SufBCD scaffold complex in the cytosol. SUF [2Fe-2S] Transfer, encoded by WP_086891428 and WP_086891429 and WP_086891430.
- Dethiobiotin + 2 Sulfur <-> Biotin + Hydrogen sulfide + H+ in the cytosol. Biotin synthase (EC 2.8.1.6), encoded by WP_086890400.
- Hydrogen sulfide [extracellular space] <-> Hydrogen sulfide [cytosol]. H2St, spontaneous (no gene).
- 2 Reduced glutathione + Thiosulfate <-> Oxidized glutathione + Hydrogen sulfide + Sulfite + 2 H+ in the cytosol. Thiosulfate Reductase (EC 2.8.1.3), no gene assigned.
- Oxidized glutathione + H+ + NADPH <-> 2 Reduced glutathione + NADP+ in the cytosol. Glutathione oxidoreductase (EC 1.8.1.7), encoded by WP_086891166.
- (R)-S-Lactoylglutathione <-> Reduced glutathione + Methylglyoxal in the cytosol. Glyoxalase I; Ni-dependent (EC 4.4.1.5), no gene assigned.
- Glutaredoxin (oxidized) + 2 Reduced glutathione -> Glutaredoxin (reduced) + Oxidized glutathione in the cytosol. Glutaredoxin reductase (EC 1.8.4.2), no gene assigned.
- ADP + Glutaredoxin (reduced) -> DADP + Glutaredoxin (oxidized) + H2O in the cytosol. Ribonucleoside-diphosphate reductase (ADP) (glutaredoxin), encoded by WP_086890792 or WP_086890861 or (WP_046645813 and WP_086890792) or (WP_086890792 and WP_086890861) or (WP_086890861 and WP_086892359).
- GDP + Glutaredoxin (reduced) -> DGDP + Glutaredoxin (oxidized) + H2O in the cytosol. Ribonucleoside-diphosphate reductase (GDP) (glutaredoxin), encoded by WP_086890792 or WP_086890861 or (WP_046645813 and WP_086890792) or (WP_086890792 and WP_086890861) or (WP_086890861 and WP_086892359).
- CDP + Glutaredoxin (reduced) -> DCDP + Glutaredoxin (oxidized) + H2O in the cytosol. Ribonucleoside-diphosphate reductase (CDP) (glutaredoxin), encoded by WP_086890792 or WP_086890861 or (WP_046645813 and WP_086890792) or (WP_086890792 and WP_086890861) or (WP_086890861 and WP_086892359).
- Glutaredoxin (reduced) + UDP -> DUDP + Glutaredoxin (oxidized) + H2O in the cytosol. Ribonucleoside-diphosphate reductase (UDP) (glutaredoxin), encoded by WP_086890792 or WP_086890861 or (WP_046645813 and WP_086890792) or (WP_086890792 and WP_086890861) or (WP_086890861 and WP_086892359).
- Oxidized glutathione + 2 Mycothiol (reduced) <-> 2 Reduced glutathione + Mycothiol (oxidized - dimer) in the cytosol. MYCTR2, encoded by WP_086891166.
- ATP [cytosol] + Reduced glutathione [cytosol] + H2O [cytosol] -> ADP [cytosol] + H+ [cytosol] + Phosphate [cytosol] + Reduced glutathione [periplasm]. Glutathione export via ABC system (cytoplasm to periplasm), encoded by WP_005390943 or WP_016459101 or WP_086891360.
- ATP [cytosol] + H2O [cytosol] + Reduced glutathione [periplasm] -> ADP [cytosol] + Reduced glutathione [cytosol] + H+ [cytosol] + Phosphate [cytosol]. Reduced glutathione via ABC system (periplasm), encoded by (WP_086890850 and WP_086890915) or (WP_086890850 and WP_086890914 and WP_086890915) or (WP_086890848 and WP_086890850 and WP_086890914 and WP_086890915).
- NADP+ + 2 Mycothiol (reduced) <-> H+ + NADPH + Mycothiol (oxidized - dimer) in the cytosol. MYCTR, encoded by WP_086891166.
- 5'-Deoxyadenosine + H2O -> 5'-deoxyribose + Adenine in the cytosol. 5'-deoxyadenosine nuclosidase, no gene assigned.
- Adenine [periplasm] + H+ [periplasm] <-> Adenine [cytosol] + H+ [cytosol]. Adenine transport via proton symport (reversible) (periplasm), encoded by WP_086891787.
- Hydrogen peroxide + L-Methionine -> H2O + L-Methionine Sulfoxide in the cytosol. Methionine oxidation (spontaneous), spontaneous (no gene).
- Hydrogen peroxide + L-Methionine -> H2O + L-methionine-R-sulfoxide in the cytosol. Methionine oxidation 2 (spontaneous), spontaneous (no gene).
- L-methionine-R-sulfoxide + Reduced thioredoxin -> H2O + L-Methionine + Oxidized thioredoxin in the cytosol. L-methionine-R-sulfoxide reductase (EC 1.8.4.14), encoded by WP_005529180 or WP_086890559.
- H+ + NADPH + Oxidized thioredoxin -> NADP+ + Reduced thioredoxin in the cytosol. Thioredoxin reductase (NADPH) (EC 1.8.1.9), encoded by WP_086890473 or WP_086890559.
- Adenosine 5'-phosphosulfate + Reduced thioredoxin -> AMP + 2 H+ + Sulfite + Oxidized thioredoxin in the cytosol. Adenosine 5'-phosphosulfate reductase; (EC 1.8.4.10), encoded by WP_086890627.
- Arsenate + Reduced thioredoxin + H+ -> Arsenite + H2O + Oxidized thioredoxin in the cytosol. Arsenate reductase (thioredoxin) (EC 1.20.4.4), no gene assigned.
- Arsenite [cytosol] + Sodium [periplasm] -> Sodium [cytosol] + Arsenite [periplasm]. Arsenite transporter via sodium antiport (periplasm), encoded by WP_086892360.
- Arsenite [extracellular space] <-> Arsenite [periplasm]. Arsenite transport via diffusion (extracellular to periplasm), no gene assigned.
- Nitrate + Reduced thioredoxin -> H2O + Nitrite + Oxidized thioredoxin in the cytosol. NTRARz, encoded by WP_086891225.
- H+ [extracellular space] + Nitrite [extracellular space] <-> H+ [cytosol] + Nitrite [cytosol]. Nitrite transport in via proton symport, reversible, encoded by WP_086892073.
- Nitrite [cytosol] + Nitrate [periplasm] -> Nitrate [cytosol] + Nitrite [periplasm]. Nitrate transport in via nitrite antiport (periplasm), encoded by WP_086891571.
- 3 Ubiquinol-8 [cytosol] + 2 H+ [periplasm] + Nitrite [periplasm] -> 3 Ubiquinone-8 [cytosol] + 2 H2O [periplasm] + Ammonium [periplasm]. Nitrite Reductase (Ubiquinole-8, periplasm), encoded by WP_086891653.
- 2 H+ [cytosol] + Nitrate [cytosol] + Ubiquinol-8 [cytosol] -> H2O [cytosol] + Nitrite [cytosol] + Ubiquinone-8 [cytosol] + 2 H+ [extracellular space]. Nitrate reductase (Ubiquinol-8), encoded by WP_086891572 and WP_086891573 and WP_086891574 and WP_086891575.
- 5 H+ + 3 NADH + Nitrite -> 2 H2O + 3 NAD+ + Ammonium in the cytosol. Nitrite Reductase (NADH) (EC 1.7.1.4), encoded by WP_086892468.
- 5 H+ + 3 NADH + Nitrite -> H2O + 3 NAD+ + Ammonium hydroxide in the cytosol. Nitrite reductase (NADH), encoded by WP_086892468.
- Ammonium hydroxide <-> H2O + Ammonium in the cytosol. NH4OH dissociation, no gene assigned.
- 5 H+ + 3 NADPH + Nitrite -> H2O + 3 NADP+ + Ammonium hydroxide in the cytosol. Nitrite reductase (NADPH) (EC 1.7.1.4), encoded by WP_086892468.
- Hydrogen peroxide + Reduced thioredoxin -> 2 H2O + Oxidized thioredoxin in the cytosol. Hydrogen peroxide reductase (thioredoxin) (EC 1.11.1.16), encoded by WP_086891225 or WP_086892355 or (WP_086890559 and WP_086892355).
- Fe2+ [cytosol] + H+ [periplasm] -> H+ [cytosol] + Fe2+ [periplasm]. Iron (Fe+2) transport out via proton antiport (periplasm), encoded by WP_086891669.
- ATP [cytosol] + H2O [cytosol] + Fe2+ [periplasm] -> ADP [cytosol] + Fe2+ [cytosol] + H+ [cytosol] + Phosphate [cytosol]. Iron (II) transport via ABC system (periplasm), encoded by WP_086891670 or WP_086892005.
- Fe2+ [cytosol] + H+ [periplasm] + Potassium [periplasm] -> H+ [cytosol] + Potassium [cytosol] + Fe2+ [periplasm]. Iron(II) transport out via antiport (periplasm), encoded by WP_086892022.
- GTP [cytosol] + H2O [cytosol] + Fe2+ [periplasm] -> Fe2+ [cytosol] + GDP [cytosol] + H+ [cytosol] + Phosphate [cytosol]. Iron (II) transport via ABC system (GTP) (periplasm), encoded by WP_086890941.
- Fe2+ + Sirohydrochlorin 2 -> 2 H+ + Siroheme in the cytosol. SHCHF2, encoded by WP_086892467.
- Fe2+ [periplasm] -> Fe2+ [cytosol]. Iron (+2) transport in via permease (no H+), encoded by WP_086891648.
- Potassium [cytosol] + H+ [periplasm] -> H+ [cytosol] + Potassium [periplasm]. Potassium transport out via proton antiport (periplasm), encoded by WP_086890669.
- Cadmium [cytosol] + H+ [periplasm] + Potassium [periplasm] -> H+ [cytosol] + Potassium [cytosol] + Cadmium [periplasm]. Cadmium (Cd+2) transport out via proton antiport (periplasm), encoded by WP_086892022.
- Cadmium [extracellular space] <-> Cadmium [periplasm]. Cadmium (Cd+2) transport via diffusion (extracellular to periplasm), no gene assigned.
- Cadmium [periplasm] -> Cadmium [cytosol]. Cadmium (+2) transport in via permease (no H+), encoded by WP_086891648.
- ATP [cytosol] + Cadmium [cytosol] + H2O [cytosol] -> ADP [cytosol] + H+ [cytosol] + Phosphate [cytosol] + Cadmium [extracellular space]. Cadmium transport out via ABC system (EC 3.6.3.46), encoded by WP_086890510.
- ATP [cytosol] + Cadmium [cytosol] + H2O [cytosol] -> ADP [cytosol] + H+ [cytosol] + Phosphate [cytosol] + Cadmium [periplasm]. Cadmium (Cd+2) ABC transporter (periplasm) (EC 3.6.3.46), encoded by WP_086890510.
- Cadmium [cytosol] + H+ [periplasm] -> H+ [cytosol] + Cadmium [periplasm]. Cadmium (Cd+2) transport out via proton antiport (periplasm), encoded by WP_005328806 or WP_086891669.
- Potassium [cytosol] + H+ [extracellular space] -> H+ [cytosol] + Potassium [extracellular space]. Potassium transport out via proton antiport, encoded by WP_086890677 or WP_086890679 or WP_086890680 or WP_086890681.
- ATP [cytosol] + H2O [cytosol] + Potassium [extracellular space] -> ADP [cytosol] + H+ [cytosol] + Potassium [cytosol] + Phosphate [cytosol]. Potassium ABC transporter (EC 3.6.3.12), encoded by WP_053085010 or (WP_049146693 and WP_053085010 and WP_086890531).
- Potassium [extracellular space] -> Potassium [cytosol]. Potassium transport via uniport (facilitated diffusion), encoded by WP_086892461.
- H+ [extracellular space] + Potassium [extracellular space] -> H+ [cytosol] + Potassium [cytosol]. Potassium reversible transport  via proton symport, encoded by WP_086890542 or WP_086892297 or WP_086892298 or WP_086892461.
- Co2+ [cytosol] + H+ [periplasm] + Potassium [periplasm] -> H+ [cytosol] + Potassium [cytosol] + Co2+ [periplasm]. Cobalt transport out via proton antiporter (periplasm), encoded by WP_086892022.
- ATP [cytosol] + H2O [cytosol] + Co2+ [periplasm] -> ADP [cytosol] + Co2+ [cytosol] + H+ [cytosol] + Phosphate [cytosol]. Cobalt II transport via ABC system periplasm I, encoded by WP_086891200.
- ATP [cytosol] + Co2+ [cytosol] + H2O [cytosol] -> ADP [cytosol] + H+ [cytosol] + Phosphate [cytosol] + Co2+ [periplasm]. Cobalt (Co+2) ABC transporter (periplasm), encoded by WP_086890510.
- Co2+ [periplasm] -> Co2+ [cytosol]. Cobalt transport in via permease (no H+), encoded by WP_086891648.
- Co2+ [cytosol] + H+ [periplasm] -> H+ [cytosol] + Co2+ [periplasm]. Cobalt (Co+2) transport out via proton antiport (periplasm), encoded by WP_005328806 or WP_086891669.
- Co2+ [cytosol] <-> Co2+ [extracellular space]. Cobalt (Co+2) transport via diffusion (extracellular to cytoplasm), encoded by WP_086891374.
- ATP [cytosol] + H2O [cytosol] + Co2+ [extracellular space] -> ADP [cytosol] + Co2+ [cytosol] + H+ [cytosol] + Phosphate [cytosol]. Cobalt transport via ABC system, encoded by WP_086891200 or WP_086892093 or (WP_086891199 and WP_086891420).
- ATP [cytosol] + H2O [cytosol] + Potassium [periplasm] -> ADP [cytosol] + Potassium [cytosol] + Phosphate [cytosol] + H+ [periplasm]. H+/K+ gastric/non-gastric P-ATPase and ABC ATPase (periplasm) (EC 3.6.3.12), encoded by WP_086890531.